Reaction: crocetin dialdehyde (MNXM4535) + NADP(+) (MNXM5) + H2O (WATER) = NADPH (MNXM738702) + lesquerolate (MNXM741023)
Not balanced or not checked.
Compounds:
- crocetin dialdehyde (MNXM4535; chebi:53166), C20H24O2, charge 0, SMILES C/C(C=O)=C\C=C\C(C)=C\C=C\C=C(C)\C=C\C=C(/C)C=O
- NADP(+) (MNXM5; chebi:58349), C21H25N7O17P3, charge -3, SMILES NC(=O)C1=CC=C[N+]([C@@H]2O[C@H](COP(=O)([O-])OP(=O)([O-])OC[C@H]3O[C@@H](N4C=NC5=C4N=CN=C5N)[C@H](OP(=O)([O-])[O-])[C@@H]3O)[C@@H](O)[C@H]2O)=C1
- H2O (WATER; mnx:WATER), H2O, charge 0, SMILES [H]O[H]
- NADPH (MNXM738702; chebi:57783), C21H26N7O17P3, charge -4, SMILES NC(=O)C1=CN([C@@H]2O[C@H](COP(=O)([O-])OP(=O)([O-])OC[C@H]3O[C@@H](N4C=NC5=C4N=CN=C5N)[C@H](OP(=O)([O-])[O-])[C@@H]3O)[C@@H](O)[C@H]2O)C=CC1
- lesquerolate (MNXM741023; metacycM:CPD-12170), C20H37O3, charge -1, SMILES CCCCCC[C@@H](O)C/C=C\CCCCCCCCCC(=O)[O-]

The same reaction in each source database:
- ModelSEED: H2O + NADP + 12 H+ + Crocetin dialdehyde = NADPH + lesquerolate

Names: aldehyde dehydrogenase [NAD(P)+]; ALDEHYDE-DEHYDROGENASE-NADORNOP+-RXN.c.metaexp.CPD-12170_CPD-8660_NADP_NADPH; ALDH; aldehyde:NAD(P)+ oxidoreductase; aldehyde dehydrogenase [NAD(P)(+)]
EC numbers: 1.2.1.5 (aldehyde dehydrogenase [NAD(P)(+)])
Source identifiers: ModelSEED rxn36412
MetaNetX MNXR181729
